Organism: Homo sapiens
EC: 2.5.1.60
Specific function: Catalyzes the transfer of a geranyl-geranyl moiety from geranyl-geranyl pyrophosphate to both cysteines in Rab proteins with an -XXCC, -XCXC and -CCXX C-terminal, such as RAB1A, RAB3A and RAB5A respectively.

Reactions
Geranylgeranyl-PP+protein-cysteine = S-geranylgeranyl-protein + Pyrophosphate (experimental data)

Associated metabolites
Geranylgeranyl-PP; Pyrophosphate

Gene Ontology
Biological process: protein geranylgeranylation; visual perception; cellular protein modification process
Molecular function: Rab geranylgeranyltransferase activity; metal ion binding

Protein: Geranylgeranyl transferase type-2 subunit beta (gene RABGGTB, UniProt P53611, HMDBP11879, locus 1p31); also called Geranylgeranyl transferase type II subunit beta, Rab geranyl-geranyltransferase subunit beta, Rab geranylgeranyltransferase subunit beta, Type II protein geranyl-geranyltransferase subunit beta, GGTase-II-beta, Rab GG transferase beta, Rab GGTase beta